Functional roles, each with the reactions it catalyses.

Methylmalonate-semialdehyde dehydrogenase (EC 1.2.1.27)
  rxn00501: NAD + CoA + 3-Oxopropanoate <=> NADH + CO2 + Acetyl-CoA
  rxn00671: NAD + CoA + 3-Oxo-2-methylpropanoate <=> NADH + CO2 + Propionyl-CoA
3-ketoacyl-CoA thiolase [isoleucine degradation] (EC 2.3.1.16)
  rxn00178: 2 Acetyl-CoA <=> CoA + Acetoacetyl-CoA
  rxn00676: Acetyl-CoA + Propionyl-CoA <=> CoA + 2-Methylacetoacetyl-CoA
  rxn00874: Acetyl-CoA + Butyryl-CoA <=> CoA + 3-Oxohexanoyl-CoA
  rxn02680: Acetyl-CoA + Octanoyl-CoA <=> CoA + 3-Oxodecanoyl-CoA
  rxn02804: Acetyl-CoA + Myristoyl-CoA <=> CoA + 3-Oxopalmitoyl-CoA
  rxn03243: Acetyl-CoA + Decanoyl-CoA <=> CoA + 3-Oxododecanoyl-CoA
  rxn03248: Acetyl-CoA + Hexanoyl-CoA <=> CoA + 3-Oxooctanoyl-CoA
  rxn06510: Acetyl-CoA + Lauroyl-CoA <=> CoA + 3-Oxotetradecanoyl-CoA
Enoyl-CoA hydratase [isoleucine degradation] (EC 4.2.1.17)
  rxn01451: NAD + (S)-3-Hydroxybutyryl-CoA <=> NADH + H+ + Acetoacetyl-CoA
  rxn02933: NAD + 2-methyl-3-hydroxy-butyryl-CoA <=> NADH + H+ + 2-Methylacetoacetyl-CoA
  rxn02934: 2-methyl-3-hydroxy-butyryl-CoA <=> H2O + Tiglyl-CoA
  rxn03239: NAD + (S)-3-Hydroxyhexadecanoyl-CoA <=> NADH + H+ + 3-Oxopalmitoyl-CoA
  rxn03242: NAD + (S)-3-Hydroxydodecanoyl-CoA <=> NADH + H+ + 3-Oxododecanoyl-CoA
  rxn03244: NAD + (S)-Hydroxydecanoyl-CoA <=> NADH + H+ + 3-Oxodecanoyl-CoA
  rxn03246: NAD + (S)-Hydroxyoctanoyl-CoA <=> NADH + H+ + 3-Oxooctanoyl-CoA
  rxn03249: NAD + (S)-Hydroxyhexanoyl-CoA <=> NADH + H+ + 3-Oxohexanoyl-CoA
  rxn04750: NAD + (3S)-3-Hydroxyadipyl-CoA <=> NADH + H+ + 3-Oxoadipyl-CoA
  rxn06777: NAD + (S)-3-Hydroxytetradecanoyl-CoA <=> NADH + H+ + 3-Oxotetradecanoyl-CoA
Succinyl-CoA:3-ketoacid-coenzyme A transferase subunit A (EC 2.8.3.5)
  rxn00290: Succinyl-CoA + Acetoacetate <=> Succinate + Acetoacetyl-CoA
Succinyl-CoA:3-ketoacid-coenzyme A transferase subunit B (EC 2.8.3.5)
  rxn00290: Succinyl-CoA + Acetoacetate <=> Succinate + Acetoacetyl-CoA
Acetoacetyl-CoA synthetase (EC 6.2.1.16)
  rxn00988: ATP + CoA + Acetoacetate <=> PPi + AMP + Acetoacetyl-CoA
Leucine dehydrogenase (EC 1.4.1.9)
  rxn00804: H2O + NAD + L-Leucine <=> NADH + NH3 + H+ + 4MOP
  rxn01045: H2O + NAD + L-Valine <=> NADH + NH3 + H+ + 3-Methyl-2-oxobutanoate
  rxn01573: H2O + NAD + L-Isoleucine <=> NADH + NH3 + H+ + 3MOP
Branched-chain alpha-keto acid dehydrogenase, E1 component, alpha subunit (EC 1.2.4.4)
  rxn07430: TPP + H+ + 3-Methyl-2-oxobutanoate <=> CO2 + 2-Methyl-1-hydroxypropyl-TPP
  rxn07431: Lipoamide + 2-Methyl-1-hydroxypropyl-TPP <=> TPP + S-(2-Methylpropionyl)-dihydrolipoamide
  rxn07432: TPP + H+ + 4MOP <=> CO2 + 3-Methyl-1-hydroxybutyl-TPP
  rxn07433: Lipoamide + 3-Methyl-1-hydroxybutyl-TPP <=> TPP + H+ + S-(3-Methylbutanoyl)-dihydrolipoamide-E
  rxn07434: TPP + H+ + 3MOP <=> CO2 + 2-Methyl-1-hydroxybutyl-TPP
  rxn07435: Lipoamide + 2-Methyl-1-hydroxybutyl-TPP <=> TPP + H+ + S-(2-Methylbutanoyl)-dihydrolipoamide-E
Branched-chain alpha-keto acid dehydrogenase, E1 component, beta subunit (EC 1.2.4.4)
  rxn07430: TPP + H+ + 3-Methyl-2-oxobutanoate <=> CO2 + 2-Methyl-1-hydroxypropyl-TPP
  rxn07431: Lipoamide + 2-Methyl-1-hydroxypropyl-TPP <=> TPP + S-(2-Methylpropionyl)-dihydrolipoamide
  rxn07432: TPP + H+ + 4MOP <=> CO2 + 3-Methyl-1-hydroxybutyl-TPP
  rxn07433: Lipoamide + 3-Methyl-1-hydroxybutyl-TPP <=> TPP + H+ + S-(3-Methylbutanoyl)-dihydrolipoamide-E
  rxn07434: TPP + H+ + 3MOP <=> CO2 + 2-Methyl-1-hydroxybutyl-TPP
  rxn07435: Lipoamide + 2-Methyl-1-hydroxybutyl-TPP <=> TPP + H+ + S-(2-Methylbutanoyl)-dihydrolipoamide-E
Branched-chain amino acid aminotransferase (EC 2.6.1.42)
  rxn00806: 2-Oxoglutarate + L-Leucine <=> L-Glutamate + 4MOP
  rxn00903: 2-Oxoglutarate + L-Valine <=> L-Glutamate + 3-Methyl-2-oxobutanoate
  rxn01575: 2-Oxoglutarate + L-Isoleucine <=> L-Glutamate + 3MOP
Isovaleryl-CoA dehydrogenase (EC 1.3.99.10)
  rxn00872: Crotonyl-CoA + FADH2 => FAD + Butyryl-CoA
  rxn02866: FADH2 + Dimethylacryloyl-CoA => FAD + Isovaleryl-CoA
Hydroxymethylglutaryl-CoA lyase (EC 4.1.3.4)
  rxn00991: HMG-CoA <=> Acetyl-CoA + Acetoacetate
Methylglutaconyl-CoA hydratase (EC 4.2.1.18)
  rxn01504: HMG-CoA <=> H2O + 3-Methylglutaconyl-CoA
Methylcrotonyl-CoA carboxylase biotin-containing subunit (EC 6.4.1.4)
  rxn02889: ATP + H2CO3 + Dimethylacryloyl-CoA <=> ADP + Phosphate + H+ + 3-Methylglutaconyl-CoA
Methylcrotonyl-CoA carboxylase carboxyl transferase subunit (EC 6.4.1.4)
  rxn02889: ATP + H2CO3 + Dimethylacryloyl-CoA <=> ADP + Phosphate + H+ + 3-Methylglutaconyl-CoA
Branched-chain acyl-CoA dehydrogenase (EC 1.3.99.12)
  rxn01924: FADH2 + Methacrylyl-CoA => FAD + Isobutyryl-CoA
  rxn02270: FADH2 + Tiglyl-CoA => FAD + 2-Methylbutyryl-CoA
Dihydrolipoamide acyltransferase component of branched-chain alpha-keto acid dehydrogenase complex (EC 2.3.1.168)
  rxn01925: Dihydrolipoamide + Isobutyryl-CoA <=> CoA + S-(2-Methylpropionyl)-dihydrolipoamide
  rxn06335: Dihydrolipoamide + 2-Methylbutyryl-CoA <=> CoA + H+ + S-(2-Methylbutanoyl)-dihydrolipoamide-E
  rxn06586: Dihydrolipoamide + Isovaleryl-CoA <=> CoA + H+ + S-(3-Methylbutanoyl)-dihydrolipoamide-E
Enoyl-CoA hydratase [valine degradation] (EC 4.2.1.17)
  rxn02949: H2O + Methacrylyl-CoA <=> (S)-3-Hydroxyisobutyryl-CoA
3-hydroxyisobutyryl-CoA hydrolase (EC 3.1.2.4)
  rxn03433: H2O + (S)-3-Hydroxyisobutyryl-CoA => CoA + H+ + 3-Hydroxyisobutyrate
3-hydroxyisobutyrate dehydrogenase (EC 1.1.1.31)
  rxn01480: NAD + 3-Hydroxyisobutyrate <=> NADH + H+ + 3-Oxo-2-methylpropanoate

These steps belong to the SEED subsystem Branched chain amino acid degradation regulons.
Class: Amino Acids and Derivatives > Branched-chain amino acids